EC 6.3.4.2: CTP synthase (glutamine hydrolyzing) (part 1 of 2)

Other names: CTP synthetase; UTP--ammonia ligase
Class: Ligases (EC 6.-.-.-) > Forming carbon-nitrogen bonds (EC 6.3.-.-) > Other carbon--nitrogen ligases (EC 6.3.4.-)
Reaction catalysed:
- UTP + L-glutamine + ATP + H2O = CTP + L-glutamate + ADP + phosphate + 2 H(+)
Rhea reactions: UTP + L-glutamine + ATP + H2O = CTP + L-glutamate + ADP + phosphate + 2 H(+) (RHEA:26426)
Comments:
- The enzyme contains three functionally distinct sites: an allosteric GTP-binding site, a glutaminase site where glutamine hydrolysis occurs (cf. EC 3.5.1.2), and the active site where CTP synthesis takes place.
- The reaction proceeds via phosphorylation of UTP by ATP to give an activated intermediate 4-phosphoryl UTP and ADP.
- Ammonia then reacts with this intermediate generating CTP and a phosphate.
- The enzyme can also use ammonia from the surrounding solution.
Cofactors recorded on its proteins: Mg(2+) (2)
Pathways recorded on its proteins:
- Pyrimidine metabolism; CTP biosynthesis via de novo pathway; CTP from UDP (694)

Swiss-Prot proteins (694 in 689 organisms):
- Acaryochloris marina (strain MBIC 11017): pyrG (B0CBC7)
- Acetivibrio thermocellus (strain ATCC 27405 / DSM 1237 / JCM 9322 / NBRC 103400 / NCIMB 10682 / NRRL B-4536 / VPI 7372) (Clostridium thermocellum): pyrG (A3DGR3)
- Acidiphilium cryptum (strain JF-5): pyrG (A5FXW7)
- Acidithiobacillus ferrooxidans (strain ATCC 23270 / DSM 14882 / CIP 104768 / NCIMB 8455) (Ferrobacillus ferrooxidans (strain ATCC 23270)): pyrG (B7J6R2)
- Acidithiobacillus ferrooxidans (strain ATCC 53993 / BNL-5-31) (Leptospirillum ferrooxidans (ATCC 53993)): pyrG (B5EPM5)
- Acidobacterium capsulatum (strain ATCC 51196 / DSM 11244 / BCRC 80197 / JCM 7670 / NBRC 15755 / NCIMB 13165 / 161): pyrG (C1F1E7)
- Acidothermus cellulolyticus (strain ATCC 43068 / DSM 8971 / 11B): pyrG (A0LUA5)
- Acidovorax ebreus (strain TPSY) (Diaphorobacter sp. (strain TPSY)): pyrG (B9MEQ7)
- Acidovorax sp. (strain JS42): pyrG (A1W4R3)
- Acinetobacter baumannii (strain AB0057): pyrG (B7I920)
- Acinetobacter baumannii (strain AB307-0294): pyrG (B7H225)
- Acinetobacter baumannii (strain ACICU): pyrG (B2I2A7)
- Acinetobacter baumannii (strain ATCC 17978 / DSM 105126 / CIP 53.77 / LMG 1025 / NCDC KC755 / 5377): pyrG (A3M5Y3)
- Acinetobacter baumannii (strain AYE): pyrG (B0V675)
- Acinetobacter baumannii (strain SDF): pyrG (B0VQI6)
- Acinetobacter baylyi (strain ATCC 33305 / BD413 / ADP1): pyrG (Q6FAT7)
- Actinobacillus pleuropneumoniae serotype 3 (strain JL03): pyrG (B0BS41)
- Actinobacillus pleuropneumoniae serotype 5b (strain L20): pyrG (A3MYK8)
- Actinobacillus pleuropneumoniae serotype 7 (strain AP76): pyrG (B3GZX8)
- Actinobacillus succinogenes (strain ATCC 55618 / DSM 22257 / CCUG 43843 / 130Z): pyrG (A6VR01)
- Aeromonas hydrophila subsp. hydrophila (strain ATCC 7966 / DSM 30187 / BCRC 13018 / CCUG 14551 / JCM 1027 / KCTC 2358 / NCIMB 9240 / NCTC 8049): pyrG (A0KGH2)
- Aeromonas salmonicida (strain A449): pyrG (A4SRC2)
- Aeropyrum pernix (strain ATCC 700893 / DSM 11879 / JCM 9820 / NBRC 100138 / K1): pyrG (Q9YBJ4)
- Agrobacterium fabrum (strain C58 / ATCC 33970) (Agrobacterium tumefaciens (strain C58)): pyrG (Q8UEY5)
- Albidiferax ferrireducens (strain ATCC BAA-621 / DSM 15236 / T118) (Rhodoferax ferrireducens): pyrG (Q21V39)
- Alcanivorax borkumensis (strain ATCC 700651 / DSM 11573 / NCIMB 13689 / SK2): pyrG (Q0VQD8)
- Aliivibrio fischeri (strain ATCC 700601 / ES114) (Vibrio fischeri): pyrG (Q5E325)
- Aliivibrio fischeri (strain MJ11) (Vibrio fischeri): pyrG (B5FAG0)
- Aliivibrio salmonicida (strain LFI1238) (Vibrio salmonicida (strain LFI1238)): pyrG (B6EKL9)
- Alkalilimnicola ehrlichii (strain ATCC BAA-1101 / DSM 17681 / MLHE-1): pyrG (Q0A7K2)
- Alteromonas mediterranea (strain DSM 17117 / CIP 110805 / LMG 28347 / Deep ecotype): pyrG (B4RVU4)
- Anaeromyxobacter dehalogenans (strain 2CP-C): pyrG (Q2IH81)
- Anaeromyxobacter dehalogenans (strain ATCC BAA-258 / DSM 21875 / 2CP-1): pyrG (B8JBN6)
- Anaeromyxobacter sp. (strain Fw109-5): pyrG (A7HIF0)
- Anaeromyxobacter sp. (strain K): pyrG (B4UIT6)
- Anaplasma marginale (strain Florida): pyrG (B9KHF1)
- Anaplasma marginale (strain St. Maries): pyrG (Q5PBX6)
- Anaplasma phagocytophilum (strain HZ): pyrG (Q2GLS9)
- Aquifex aeolicus (strain VF5): pyrG (O67353)
- Archaeoglobus fulgidus (strain ATCC 49558 / DSM 4304 / JCM 9628 / NBRC 100126 / VC-16): pyrG (O29987)
- Aromatoleum aromaticum (strain DSM 19018 / LMG 30748 / EbN1) (Azoarcus sp. (strain EbN1)): pyrG (Q5NZ71)
- Aster yellows witches'-broom phytoplasma (strain AYWB): pyrG (Q2NK04)
- Azoarcus olearius: pyrG (A1K7F8)
- Azospirillum brasilense: pyrG (P28595)
- Azotobacter vinelandii (strain DJ / ATCC BAA-1303): pyrG (C1DSS8)
- Bacillus anthracis: pyrG (Q81JW1)
- Bacillus anthracis (strain A0248): pyrG (C3P2A0)
- Bacillus anthracis (strain CDC 684 / NRRL 3495): pyrG (C3LFL2)
- Bacillus cereus (strain 03BB102): pyrG (C1F0R6)
- Bacillus cereus (strain AH187): pyrG (B7HY98)
- Bacillus cereus (strain AH820): pyrG (B7JHG1)
- Bacillus cereus (strain ATCC 10987 / NRS 248): pyrG (Q72XB0)
- Bacillus cereus (strain ATCC 14579 / DSM 31 / CCUG 7414 / JCM 2152 / NBRC 15305 / NCIMB 9373 / NCTC 2599 / NRRL B-3711): pyrG (Q814T2)
- Bacillus cereus (strain B4264): pyrG (B7HFN6)
- Bacillus cereus (strain G9842): pyrG (B7IQZ1)
- Bacillus cereus (strain Q1): pyrG (B9IRX1)
- Bacillus cereus (strain ZK / E33L): pyrG (Q630R0)
- Bacillus cytotoxicus (strain DSM 22905 / CIP 110041 / 391-98 / NVH 391-98): pyrG (A7GV88)
- Bacillus licheniformis (strain ATCC 14580 / DSM 13 / JCM 2505 / CCUG 7422 / NBRC 12200 / NCIMB 9375 / NCTC 10341 / NRRL NRS-1264 / Gibson 46): pyrG (Q65DT7)
- Bacillus mycoides (strain KBAB4) (Bacillus weihenstephanensis): pyrG (A9VSD6)
- Bacillus pumilus (strain SAFR-032): pyrG (A8FIE5)
- Bacillus subtilis (strain 168): pyrG (P13242)
- Bacillus thuringiensis (strain Al Hakam): pyrG (A0RLC3)
- Bacillus thuringiensis subsp. konkukian (strain 97-27): pyrG (Q6HAU5)
- Bacillus velezensis (strain DSM 23117 / BGSC 10A6 / LMG 26770 / FZB42) (Bacillus amyloliquefaciens subsp. plantarum): pyrG (A7Z9T4)
- Bacteroides fragilis (strain ATCC 25285 / DSM 2151 / CCUG 4856 / JCM 11019 / LMG 10263 / NCTC 9343 / Onslow / VPI 2553 / EN-2): pyrG (Q5LC42)
- Bacteroides fragilis (strain YCH46): pyrG (Q64T27)
- Bacteroides thetaiotaomicron (strain ATCC 29148 / DSM 2079 / JCM 5827 / CCUG 10774 / NCTC 10582 / VPI-5482 / E50): pyrG (Q8AA75)
- Bartonella bacilliformis (strain ATCC 35685 / KC583 / Herrer 020/F12,63): pyrG (A1US92)
- Bartonella henselae (strain ATCC 49882 / DSM 28221 / CCUG 30454 / Houston 1) (Rochalimaea henselae): pyrG (Q6G410)
- Bartonella quintana (strain Toulouse) (Rochalimaea quintana): pyrG (Q6G027)
- Bartonella tribocorum (strain DSM 28219 / CCUG 45778 / CIP 105476 / IBS 506): pyrG (A9IS43)
- Baumannia cicadellinicola subsp. Homalodisca coagulata: pyrG (Q1LTN7)
- Bdellovibrio bacteriovorus (strain ATCC 15356 / DSM 50701 / NCIMB 9529 / HD100): pyrG (Q6MPP0)
- Beijerinckia indica subsp. indica (strain ATCC 9039 / DSM 1715 / NCIMB 8712): pyrG (B2IKQ2)
- Bifidobacterium longum (strain NCC 2705): pyrG (Q8G5X7)
- Blochmanniella floridana: pyrG (Q7VQH4)
- Blochmanniella pennsylvanica (strain BPEN): pyrG (Q493N6)
- Bordetella avium (strain 197N): pyrG (Q2KZF8)
- Bordetella bronchiseptica (strain ATCC BAA-588 / NCTC 13252 / RB50) (Alcaligenes bronchisepticus): pyrG (Q7WD72)
- Bordetella parapertussis (strain 12822 / ATCC BAA-587 / NCTC 13253): pyrG (Q7W5N6)
- Bordetella pertussis (strain Tohama I / ATCC BAA-589 / NCTC 13251): pyrG (Q7VW76)
- Bordetella petrii (strain ATCC BAA-461 / DSM 12804 / CCUG 43448 / CIP 107267 / Se-1111R): pyrG (A9IIP5)
- Borrelia garinii subsp. bavariensis (strain ATCC BAA-2496 / DSM 23469 / PBi) (Borreliella bavariensis): pyrG (Q660U9)
- Borreliella afzelii (strain PKo) (Borrelia afzelii): pyrG (Q0SMT3)
- Borreliella burgdorferi (strain ATCC 35210 / DSM 4680 / CIP 102532 / B31) (Borrelia burgdorferi): pyrG (O51522)
- Bos taurus (Bovine): CTPS2 (Q1RMS2)
- Bradyrhizobium diazoefficiens (strain JCM 10833 / BCRC 13528 / IAM 13628 / NBRC 14792 / USDA 110): pyrG (Q89KU5)
- Bradyrhizobium sp. (strain BTAi1 / ATCC BAA-1182): pyrG (A5EK18)
- Bradyrhizobium sp. (strain ORS 278): pyrG (A4YVC9)
- Brucella abortus (strain 2308): pyrG (Q2YPU8)
- Brucella abortus (strain S19): pyrG (B2S5Y5)
- Brucella abortus biovar 1 (strain 9-941): pyrG (Q57D05)
- Brucella anthropi (strain ATCC 49188 / DSM 6882 / CCUG 24695 / JCM 21032 / LMG 3331 / NBRC 15819 / NCTC 12168 / Alc 37) (Ochrobactrum anthropi): pyrG (A6X0L6)
- Brucella canis (strain ATCC 23365 / NCTC 10854 / RM-666): pyrG (A9M5E7)
- Brucella melitensis biotype 1 (strain ATCC 23456 / CCUG 17765 / NCTC 10094 / 16M): pyrG (Q8YHF2)
- Brucella melitensis biotype 2 (strain ATCC 23457): pyrG (C0RJA5)
- Brucella ovis (strain ATCC 25840 / 63/290 / NCTC 10512): pyrG (A5VQQ9)
- Brucella suis (strain ATCC 23445 / NCTC 10510): pyrG (B0CGT4)
- Brucella suis biovar 1 (strain 1330): pyrG (Q8G0G1)
- Buchnera aphidicola subsp. Acyrthosiphon pisum (strain 5A): pyrG (B8D9J4)
- Buchnera aphidicola subsp. Acyrthosiphon pisum (strain APS) (Acyrthosiphon pisum symbiotic bacterium): pyrG (P57491)
- Buchnera aphidicola subsp. Acyrthosiphon pisum (strain Tuc7): pyrG (B8D7U6)
- Buchnera aphidicola subsp. Baizongia pistaciae (strain Bp): pyrG (P59577)
- Buchnera aphidicola subsp. Schizaphis graminum (strain Sg): pyrG (P59039)
- Burkholderia ambifaria (strain ATCC BAA-244 / DSM 16087 / CCUG 44356 / LMG 19182 / AMMD) (Burkholderia cepacia (strain AMMD)): pyrG (Q0BDS1)
- Burkholderia ambifaria (strain MC40-6): pyrG (B1YT11)
- Burkholderia cenocepacia (strain ATCC BAA-245 / DSM 16553 / LMG 16656 / NCTC 13227 / J2315 / CF5610) (Burkholderia cepacia (strain J2315)): pyrG (B4EDA3)
- Burkholderia cenocepacia (strain HI2424): pyrG (A0K8N3)
- Burkholderia lata (strain ATCC 17760 / DSM 23089 / LMG 22485 / NCIMB 9086 / R18194 / 383): pyrG (Q39EV7)
- Burkholderia mallei (strain ATCC 23344): pyrG (Q62J08)
- Burkholderia mallei (strain NCTC 10229): pyrG (A2SAU5)
- Burkholderia mallei (strain NCTC 10247): pyrG (A3ML79)
- Burkholderia mallei (strain SAVP1): pyrG (A1V5K4)
- Burkholderia multivorans (strain ATCC 17616 / 249): pyrG (A9AGW0)
- Burkholderia orbicola (strain AU 1054): pyrG (Q1BHS2)
- Burkholderia orbicola (strain MC0-3): pyrG (B1JUY8)
- Burkholderia pseudomallei (strain 1710b): pyrG (Q3JQQ4)
- Burkholderia pseudomallei (strain K96243): pyrG (Q63SP8)
- Burkholderia thailandensis (strain ATCC 700388 / DSM 13276 / CCUG 48851 / CIP 106301 / E264): pyrG (Q2SXC7)
- Burkholderia vietnamiensis (strain G4 / LMG 22486) (Burkholderia cepacia (strain R1808)): pyrG (A4JFY7)
- Caldanaerobacter subterraneus subsp. tengcongensis (strain DSM 15242 / JCM 11007 / NBRC 100824 / MB4) (Thermoanaerobacter tengcongensis): pyrG (Q8R720)
- Caldivirga maquilingensis (strain ATCC 700844 / DSM 13496 / JCM 10307 / IC-167): pyrG (A8MB89)
- Campylobacter jejuni (strain RM1221): pyrG (Q5HXD1)
- Campylobacter jejuni subsp. doylei (strain ATCC BAA-1458 / RM4099 / 269.97): pyrG (A7H1B7)
- Campylobacter jejuni subsp. jejuni serotype O:2 (strain ATCC 700819 / NCTC 11168): pyrG (Q9PJ84)
- Campylobacter jejuni subsp. jejuni serotype O:23/36 (strain 81-176): pyrG (A1VXA6)
- Campylobacter jejuni subsp. jejuni serotype O:6 (strain 81116 / NCTC 11828): pyrG (A8FJJ0)
- Candida glabrata (strain ATCC 2001 / BCRC 20586 / JCM 3761 / NBRC 0622 / NRRL Y-65 / CBS 138) (Yeast) (Nakaseomyces glabratus): URA7 (Q6FUD0)
- Carboxydothermus hydrogenoformans (strain ATCC BAA-161 / DSM 6008 / Z-2901): pyrG (Q3AFT7)
- Caulobacter sp. (strain K31): pyrG (B0SYY1)
- Caulobacter vibrioides (strain ATCC 19089 / CIP 103742 / CB 15) (Caulobacter crescentus): pyrG (Q9A7K3)
- Caulobacter vibrioides (strain NA1000 / CB15N) (Caulobacter crescentus): pyrG (B8GW64)
- Cereibacter sphaeroides (strain ATCC 17023 / DSM 158 / JCM 6121 / CCUG 31486 / LMG 2827 / NBRC 12203 / NCIMB 8253 / ATH 2.4.1.) (Rhodobacter sphaeroides): pyrG (Q3J0Z1)
- Cereibacter sphaeroides (strain ATCC 17025 / ATH 2.4.3) (Rhodobacter sphaeroides): pyrG (A4WQW2)
- Cereibacter sphaeroides (strain ATCC 17029 / ATH 2.4.9) (Rhodobacter sphaeroides): pyrG (A3PLA0)
- Cereibacter sphaeroides (strain KD131 / KCTC 12085) (Rhodobacter sphaeroides): pyrG (B9KKB0)
- Chelativorans sp. (strain BNC1): pyrG (Q11HU6)
- Chlamydia abortus (strain DSM 27085 / S26/3) (Chlamydophila abortus): pyrG (Q5L5S1)
- Chlamydia caviae (strain ATCC VR-813 / DSM 19441 / 03DC25 / GPIC) (Chlamydophila caviae): pyrG (Q822T2)
- Chlamydia felis (strain Fe/C-56) (Chlamydophila felis): pyrG (Q254V9)
- Chlamydia muridarum (strain MoPn / Nigg): pyrG (Q9PKL0)
- Chlamydia pneumoniae (Chlamydophila pneumoniae): pyrG (Q9Z8U8)
- Chlamydia trachomatis serovar A (strain ATCC VR-571B / DSM 19440 / HAR-13): pyrG (Q3KMH9)
- Chlamydia trachomatis serovar D (strain ATCC VR-885 / DSM 19411 / UW-3/Cx): pyrG (Q59321)
- Chlamydia trachomatis serovar L2 (strain ATCC VR-902B / DSM 19102 / 434/Bu): pyrG (B0B9T3)
- Chlamydia trachomatis serovar L2b (strain UCH-1/proctitis): pyrG (B0BBG3)
- Chlorobaculum parvum (strain DSM 263 / NCIMB 8327) (Chlorobium vibrioforme subsp. thiosulfatophilum): pyrG (B3QRL0)
- Chlorobaculum tepidum (strain ATCC 49652 / DSM 12025 / NBRC 103806 / TLS) (Chlorobium tepidum): pyrG (P59040)
- Chlorobium chlorochromatii (strain CaD3): pyrG (Q3ANY4)
- Chlorobium limicola (strain DSM 245 / NBRC 103803 / 6330): pyrG (B3EE77)
- Chlorobium luteolum (strain DSM 273 / BCRC 81028 / 2530) (Pelodictyon luteolum): pyrG (Q3B6P1)
- Chlorobium phaeobacteroides (strain BS1): pyrG (B3EK39)
- Chlorobium phaeobacteroides (strain DSM 266 / SMG 266 / 2430): pyrG (A1BJR8)
- Chlorobium phaeovibrioides (strain DSM 265 / 1930) (Prosthecochloris vibrioformis (strain DSM 265)): pyrG (A4SCI7)
- Chloroflexus aggregans (strain MD-66 / DSM 9485): pyrG (B8GAQ5)
- Chloroflexus aurantiacus (strain ATCC 29364 / DSM 637 / Y-400-fl): pyrG (B9LB79)
- Chloroflexus aurantiacus (strain ATCC 29366 / DSM 635 / J-10-fl): pyrG (A9WJ75)
- Chloroherpeton thalassium (strain ATCC 35110 / GB-78): pyrG (B3QWC0)
- Christiangramia forsetii (strain DSM 17595 / CGMCC 1.15422 / KT0803) (Gramella forsetii): pyrG (A0M3I8)
- Chromobacterium violaceum (strain ATCC 12472 / DSM 30191 / JCM 1249 / CCUG 213 / NBRC 12614 / NCIMB 9131 / NCTC 9757 / MK): pyrG (Q7NSG9)
- Chromohalobacter israelensis (strain ATCC BAA-138 / DSM 3043 / CIP 106854 / NCIMB 13768 / 1H11) (Chromohalobacter salexigens): pyrG (Q1QZX9)
- Citrobacter koseri (strain ATCC BAA-895 / CDC 4225-83 / SGSC4696): pyrG (A8ANY8)
- Clostridium acetobutylicum (strain ATCC 824 / DSM 792 / JCM 1419 / IAM 19013 / LMG 5710 / NBRC 13948 / NRRL B-527 / VKM B-1787 / 2291 / W): pyrG (Q97F61)
- Clostridium beijerinckii (strain ATCC 51743 / NCIMB 8052) (Clostridium acetobutylicum): pyrG (A6LQF6)
- Clostridium kluyveri (strain ATCC 8527 / DSM 555 / NBRC 12016 / NCIMB 10680 / K1): pyrG (A5N3K4)
- Clostridium perfringens (strain 13 / Type A): pyrG (Q8XIB3)
- Clostridium perfringens (strain ATCC 13124 / DSM 756 / JCM 1290 / NCIMB 6125 / NCTC 8237 / Type A): pyrG (Q0TNA4)
- Clostridium perfringens (strain SM101 / Type A): pyrG (Q0SQX5)
- Colwellia psychrerythraea (strain 34H / ATCC BAA-681) (Vibrio psychroerythus): pyrG (Q47WQ9)
- Coprothermobacter proteolyticus (strain ATCC 35245 / DSM 5265 / OCM 4 / BT): pyrG (B5Y8A3)
- Corynebacterium efficiens (strain DSM 44549 / YS-314 / AJ 12310 / JCM 11189 / NBRC 100395): pyrG (Q8FTL2)
- Corynebacterium glutamicum (strain ATCC 13032 / DSM 20300 / JCM 1318 / BCRC 11384 / CCUG 27702 / LMG 3730 / NBRC 12168 / NCIMB 10025 / NRRL B-2784 / 534): pyrG (Q8NQL7)
- Corynebacterium glutamicum (strain R): pyrG (A4QE10)
- Corynebacterium jeikeium (strain K411): pyrG (Q4JVX2)
- Corynebacterium kroppenstedtii (strain DSM 44385 / JCM 11950 / CIP 105744 / CCUG 35717): pyrG (C4LIF4)
- Coxiella burnetii (strain CbuG_Q212) (Coxiella burnetii (strain Q212)): pyrG (B6J3W7)
- Coxiella burnetii (strain CbuK_Q154) (Coxiella burnetii (strain Q154)): pyrG (B6J4W8)
- Coxiella burnetii (strain Dugway 5J108-111): pyrG (A9KDH0)
- Coxiella burnetii (strain RSA 331 / Henzerling II): pyrG (A9N9V5)
- Coxiella burnetii (strain RSA 493 / Nine Mile phase I): pyrG (Q83B36)
- Cricetulus griseus (Chinese hamster) (Cricetulus barabensis griseus): CTPS1 (P50547)
- Crocosphaera subtropica (strain ATCC 51142 / BH68) (Cyanothece sp. (strain ATCC 51142)): pyrG (B1WV74)
- Cronobacter sakazakii (strain ATCC BAA-894) (Enterobacter sakazakii): pyrG (A7MQY9)
- Cupriavidus metallidurans (strain ATCC 43123 / DSM 2839 / NBRC 102507 / CH34) (Ralstonia metallidurans): pyrG (Q1LPI8)
- Cupriavidus necator (strain ATCC 17699 / DSM 428 / KCTC 22496 / NCIMB 10442 / H16 / Stanier 337) (Ralstonia eutropha): pyrG (Q0KCE5)
- Cupriavidus pinatubonensis (strain JMP 134 / LMG 1197) (Cupriavidus necator (strain JMP 134)): pyrG (Q473G7)
- Cupriavidus taiwanensis (strain DSM 17343 / BCRC 17206 / CCUG 44338 / CIP 107171 / LMG 19424 / R1) (Ralstonia taiwanensis (strain LMG 19424)): pyrG (B3R496)
- Cutibacterium acnes (strain DSM 16379 / KPA171202) (Propionibacterium acnes): pyrG (Q6A7X4)
- Cyanothece sp. (strain PCC 7425 / ATCC 29141): pyrG (B8HNM9)
- Cytophaga hutchinsonii (strain ATCC 33406 / DSM 1761 / CIP 103989 / NBRC 15051 / NCIMB 9469 / D465): pyrG (Q11S24)
- Danio rerio (Zebrafish) (Brachydanio rerio): ctps1 (Q6PEI7)
- Dechloromonas aromatica (strain RCB): pyrG (Q47DH9)
- Dehalococcoides mccartyi (strain ATCC BAA-2100 / JCM 16839 / KCTC 5957 / BAV1): pyrG (A5FPS8)
- Dehalococcoides mccartyi (strain ATCC BAA-2266 / KCTC 15142 / 195) (Dehalococcoides ethenogenes (strain 195)): pyrG (Q3Z6N1)
- Dehalococcoides mccartyi (strain CBDB1): pyrG (Q3ZYU1)
- Deinococcus deserti (strain DSM 17065 / CIP 109153 / LMG 22923 / VCD115): pyrG (C1CWM4)
- Deinococcus geothermalis (strain DSM 11300 / CIP 105573 / AG-3a): pyrG (Q1J055)
- Deinococcus radiodurans (strain ATCC 13939 / DSM 20539 / JCM 16871 / CCUG 27074 / LMG 4051 / NBRC 15346 / NCIMB 9279 / VKM B-1422 / R1): pyrG (Q9RU23)
- Delftia acidovorans (strain DSM 14801 / SPH-1): pyrG (A9BN39)
- Desulfitobacterium hafniense (strain Y51): pyrG (Q24MK9)
- Desulfotalea psychrophila (strain LSv54 / DSM 12343): pyrG (Q6AQ78)
- Desulfovibrio desulfuricans (strain ATCC 27774 / DSM 6949 / MB): pyrG (B8IZF5)
- Dichelobacter nodosus (strain VCS1703A): pyrG (A5EW22)
- Dictyostelium discoideum (Social amoeba): ctps (Q54V77)
- Dinoroseobacter shibae (strain DSM 16493 / NCIMB 14021 / DFL 12): pyrG (A8LIN6)
- Drosophila melanogaster (Fruit fly): Ctps (Q9VUL1)
- Drosophila pseudoobscura pseudoobscura (Fruit fly): Ctps (Q2M197)
- Ectopseudomonas mendocina (strain ymp) (Pseudomonas mendocina): pyrG (A4XWS3)
- Edwardsiella ictaluri (strain 93-146): pyrG (C5B8X3)
- Ehrlichia canis (strain Jake): pyrG (Q3YSZ0)
- Ehrlichia chaffeensis (strain ATCC CRL-10679 / Arkansas): pyrG (Q2GHT7)
- Ehrlichia ruminantium (strain Gardel): pyrG (Q5FFC3)
- Ehrlichia ruminantium (strain Welgevonden): pyrG (Q5HC60)
- Ehrlichia sennetsu (strain ATCC VR-367 / Miyayama) (Neorickettsia sennetsu): pyrG (Q2GCQ2)
- Encephalitozoon cuniculi (strain GB-M1) (Microsporidian parasite): ECU11_0480 (Q8SQI7)
- Enterobacter sp. (strain 638): pyrG (A4WDW8)
- Enterococcus faecalis (strain ATCC 700802 / V583): pyrG (Q836G5)
- Eremothecium gossypii (strain ATCC 10895 / CBS 109.51 / FGSC 9923 / NRRL Y-1056) (Yeast) (Ashbya gossypii): URA7 (Q751L7)
- Erwinia tasmaniensis (strain DSM 17950 / CFBP 7177 / CIP 109463 / NCPPB 4357 / Et1/99): pyrG (B2VFY9)
- Erythrobacter litoralis (strain HTCC2594): pyrG (Q2NAA7)
- Escherichia coli (strain 55989 / EAEC): pyrG (B7LEK0)
- Escherichia coli (strain ATCC 8739 / DSM 1576 / NBRC 3972 / NCIMB 8545 / WDCM 00012 / Crooks): pyrG (B1IU61)
- Escherichia coli (strain K12 / DH10B): pyrG (B1XDJ0)
- Escherichia coli (strain K12 / MC4100 / BW2952): pyrG (C4ZZT3)
- Escherichia coli (strain K12): pyrG (P0A7E5)
- Escherichia coli (strain SE11): pyrG (B6I6H6)
- Escherichia coli (strain SMS-3-5 / SECEC): pyrG (B1LQB3)
- Escherichia coli (strain UTI89 / UPEC): pyrG (Q1R7R3)
- Escherichia coli O127:H6 (strain E2348/69 / EPEC): pyrG (B7UHJ6)
- Escherichia coli O139:H28 (strain E24377A / ETEC): pyrG (A7ZQM3)
- Escherichia coli O157:H7: pyrG (P0A7E7)
- Escherichia coli O157:H7 (strain EC4115 / EHEC): pyrG (B5Z3E4)
- Escherichia coli O17:K52:H18 (strain UMN026 / ExPEC): pyrG (B7N716)
- Escherichia coli O1:K1 / APEC: pyrG (A1AEW8)
- Escherichia coli O45:K1 (strain S88 / ExPEC): pyrG (B7MLA1)
- Escherichia coli O6:H1 (strain CFT073 / ATCC 700928 / UPEC): pyrG (P0A7E6)
- Escherichia coli O6:K15:H31 (strain 536 / UPEC): pyrG (Q0TE79)
- Escherichia coli O7:K1 (strain IAI39 / ExPEC): pyrG (B7NV70)
- Escherichia coli O8 (strain IAI1): pyrG (B7LXJ6)
- Escherichia coli O81 (strain ED1a): pyrG (B7MZ76)
- Escherichia coli O9:H4 (strain HS): pyrG (A8A3R5)
- Escherichia fergusonii (strain ATCC 35469 / DSM 13698 / CCUG 18766 / IAM 14443 / JCM 21226 / LMG 7866 / NBRC 102419 / NCTC 12128 / CDC 0568-73): pyrG (B7LWP4)
- Fibrobacter succinogenes (strain ATCC 19169 / S85): pyrG (Q939R0)
- Flavobacterium johnsoniae (strain ATCC 17061 / DSM 2064 / JCM 8514 / BCRC 14874 / CCUG 350202 / NBRC 14942 / NCIMB 11054 / UW101) (Cytophaga johnsonae): pyrG (A5FHA4)
- Flavobacterium psychrophilum (strain ATCC 49511 / DSM 21280 / CIP 103535 / JIP02/86): pyrG (A6H0U1)
- Francisella philomiragia subsp. philomiragia (strain ATCC 25017 / CCUG 19701 / FSC 153 / O#319-036): pyrG (B0U0L7)
- Francisella tularensis subsp. holarctica (strain FTNF002-00 / FTA): pyrG (A7ND08)
- Francisella tularensis subsp. holarctica (strain LVS): pyrG (Q2A2S0)
- Francisella tularensis subsp. holarctica (strain OSU18): pyrG (Q0BLA3)
- Francisella tularensis subsp. mediasiatica (strain FSC147): pyrG (B2SFK1)
- Francisella tularensis subsp. novicida (strain ATCC 15482 / CCUG 33449 / U112): pyrG (A0Q4L3)
- Francisella tularensis subsp. tularensis (strain FSC 198): pyrG (Q14J73)
- Francisella tularensis subsp. tularensis (strain SCHU S4 / Schu 4): pyrG (Q5NHS1)
- Francisella tularensis subsp. tularensis (strain WY96-3418): pyrG (A4IZP3)
- Frankia casuarinae (strain DSM 45818 / CECT 9043 / HFP020203 / CcI3): pyrG (Q2J878)
- Gallus gallus (Chicken): CTPS2 (Q5F3Z1)
- Geobacillus kaustophilus (strain HTA426): pyrG (Q5KUG2)
- Geobacter metallireducens (strain ATCC 53774 / DSM 7210 / GS-15): pyrG (Q39W62)
- Geobacter sulfurreducens (strain ATCC 51573 / DSM 12127 / PCA): pyrG (Q74BY3)
- Geotalea daltonii (strain DSM 22248 / JCM 15807 / FRC-32) (Geobacter daltonii): pyrG (B9M9Q5)
- Geotalea uraniireducens (strain Rf4) (Geobacter uraniireducens): pyrG (A5G5T3)
- Gibberella zeae (strain ATCC MYA-4620 / CBS 123657 / FGSC 9075 / NRRL 31084 / PH-1) (Wheat head blight fungus) (Fusarium graminearum): URA7 (O74638)
- Glaesserella parasuis serovar 5 (strain SH0165) (Haemophilus parasuis): pyrG (B8F5Q9)
- Gloeobacter violaceus (strain ATCC 29082 / PCC 7421): pyrG (Q7NKF4)
- Gloeothece citriformis (strain PCC 7424) (Cyanothece sp. (strain PCC 7424)): pyrG (B7KF08)
- Gluconacetobacter diazotrophicus (strain ATCC 49037 / DSM 5601 / CCUG 37298 / CIP 103539 / LMG 7603 / PAl5): pyrG (A9HJ81)
- Gluconobacter oxydans (strain 621H) (Gluconobacter suboxydans): pyrG (Q5FNN2)
- Granulibacter bethesdensis (strain ATCC BAA-1260 / CGDNIH1): pyrG (Q0BTX6)
- Haemophilus ducreyi (strain 35000HP / ATCC 700724): pyrG (Q7VNV5)
- Haemophilus influenzae (strain 86-028NP): pyrG (Q4QLL2)
- Haemophilus influenzae (strain ATCC 51907 / DSM 11121 / KW20 / Rd): pyrG (P44341)
- Haemophilus influenzae (strain PittEE): pyrG (A5UD28)
- Haemophilus influenzae (strain PittGG): pyrG (A5UIK2)
- Hahella chejuensis (strain KCTC 2396): pyrG (Q2SKX2)
- Halalkalibacterium halodurans (strain ATCC BAA-125 / DSM 18197 / FERM 7344 / JCM 9153 / C-125) (Bacillus halodurans): pyrG (Q9K6D7)
- Haloarcula hispanica (strain ATCC 33960 / DSM 4426 / JCM 8911 / NBRC 102182 / NCIMB 2187 / VKM B-1755): pyrG (G0HV10)
- Haloarcula marismortui (strain ATCC 43049 / DSM 3752 / JCM 8966 / VKM B-1809) (Halobacterium marismortui): pyrG (Q5UX57)
- Halobacterium salinarum (strain ATCC 29341 / DSM 671 / R1): pyrG (B0R6G2)
- Halobacterium salinarum (strain ATCC 700922 / JCM 11081 / NRC-1) (Halobacterium halobium): pyrG (Q9HP32)
- Haloquadratum walsbyi (strain DSM 16790 / HBSQ001): pyrG (Q18FG3)
- Halorhodospira halophila (strain DSM 244 / SL1) (Ectothiorhodospira halophila (strain DSM 244 / SL1)): pyrG (A1WWZ4)
- Hamiltonella defensa subsp. Acyrthosiphon pisum (strain 5AT): pyrG (C4K4K0)
- Helicobacter hepaticus (strain ATCC 51449 / 3B1): pyrG (Q7VGH1)
- Helicobacter pylori (strain ATCC 700392 / 26695) (Campylobacter pylori): pyrG (O25116)
- Helicobacter pylori (strain HPAG1): pyrG (Q1CUG1)
- Helicobacter pylori (strain J99 / ATCC 700824) (Campylobacter pylori J99): pyrG (Q9ZM99)
- Herminiimonas arsenicoxydans: pyrG (A4G738)
- Herpetosiphon aurantiacus (strain ATCC 23779 / DSM 785 / 114-95): pyrG (A9B6S7)
- Histophilus somni (strain 129Pt) (Haemophilus somnus): pyrG (Q0I200)
- Homo sapiens (Human): CTPS1 (P17812), CTPS2 (Q9NRF8)
- Hydrogenobaculum sp. (strain Y04AAS1): pyrG (B4U6A9)
- Hydrogenovibrio crunogenus (strain DSM 25203 / XCL-2) (Thiomicrospira crunogena): pyrG (Q31G66)
- Hyphomonas neptunium (strain ATCC 15444): pyrG (Q0C195)
- Idiomarina loihiensis (strain ATCC BAA-735 / DSM 15497 / L2-TR): pyrG (Q5R142)
- Jannaschia sp. (strain CCS1): pyrG (Q28MG4)
- Janthinobacterium sp. (strain Marseille) (Minibacterium massiliensis): pyrG (A6SXG2)
- Klebsiella pneumoniae subsp. pneumoniae (strain ATCC 700721 / MGH 78578): pyrG (A6TD54)
- Klebsiella variicola (strain 342) (Klebsiella pneumoniae): pyrG (B5XV18)
- Koribacter versatilis (strain Ellin345): pyrG (Q1IKC9)
- Lactiplantibacillus plantarum (strain ATCC BAA-793 / NCIMB 8826 / WCFS1) (Lactobacillus plantarum): pyrG (Q88Z76)
- Lactobacillus acidophilus (strain ATCC 700396 / NCK56 / N2 / NCFM): pyrG (Q5FME6)
- Lactobacillus delbrueckii subsp. bulgaricus (strain ATCC 11842 / DSM 20081 / BCRC 10696 / JCM 1002 / NBRC 13953 / NCIMB 11778 / NCTC 12712 / WDCM 00102 / Lb 14): pyrG (Q1GBQ2)
- Lactobacillus delbrueckii subsp. bulgaricus (strain ATCC BAA-365 / Lb-18): pyrG (Q04C51)
- Lactobacillus helveticus (strain DPC 4571): pyrG (A8YXF8)
- Lactobacillus johnsonii (strain CNCM I-12250 / La1 / NCC 533): pyrG (Q74LG2)
- Lactococcus lactis subsp. cremoris (strain MG1363): pyrG (O87761)
- Lactococcus lactis subsp. lactis (strain IL1403) (Streptococcus lactis): pyrG (Q9CI75)
- Laribacter hongkongensis (strain HLHK9): pyrG (C1DCC1)
- Latilactobacillus sakei subsp. sakei (strain 23K) (Lactobacillus sakei subsp. sakei): pyrG (Q38V48)
- Lawsonia intracellularis (strain PHE/MN1-00): pyrG (Q1MR71)
- Legionella pneumophila (strain Corby): pyrG (A5IB79)
- Legionella pneumophila (strain Lens): pyrG (Q5WXA8)
- Legionella pneumophila (strain Paris): pyrG (Q5X5Y6)
- Legionella pneumophila subsp. pneumophila (strain Philadelphia 1 / ATCC 33152 / DSM 7513): pyrG (Q5ZWA4)
- Leifsonia xyli subsp. xyli (strain CTCB07): pyrG (Q6AGG5)
- Leptospira interrogans serogroup Icterohaemorrhagiae serovar Lai (strain 56601): pyrG (Q8F3J3)
- Leptospira interrogans serogroup Icterohaemorrhagiae serovar copenhageni (strain Fiocruz L1-130): pyrG (Q72S46)
- Leptothrix cholodnii (strain ATCC 51168 / LMG 8142 / SP-6) (Leptothrix discophora (strain SP-6)): pyrG (B1Y4K6)
- Levilactobacillus brevis (strain ATCC 367 / BCRC 12310 / CIP 105137 / JCM 1170 / LMG 11437 / NCIMB 947 / NCTC 947) (Lactobacillus brevis): pyrG (Q03T27)
- Ligilactobacillus salivarius (strain UCC118) (Lactobacillus salivarius): pyrG (Q1WV30)
- Listeria innocua serovar 6a (strain ATCC BAA-680 / CLIP 11262): pyrG (Q927T4)
- Listeria monocytogenes serotype 4b (strain F2365): pyrG (Q71WM0)
- Listeria monocytogenes serovar 1/2a (strain ATCC BAA-679 / EGD-e): pyrG (Q8Y495)
- Mannheimia succiniciproducens (strain KCTC 0769BP / MBEL55E): pyrG (Q65VZ8)
- Maricaulis maris (strain MCS10) (Caulobacter maris): pyrG (Q0APT7)
- Maridesulfovibrio salexigens (strain ATCC 14822 / DSM 2638 / NCIMB 8403 / VKM B-1763) (Desulfovibrio salexigens): pyrG (C6BWN7)
- Marinobacter nauticus (strain ATCC 700491 / DSM 11845 / VT8) (Marinobacter aquaeolei): pyrG (A1TZ46)
- Mesoplasma florum (strain ATCC 33453 / NBRC 100688 / NCTC 11704 / L1) (Acholeplasma florum): pyrG (Q6F0G9)
- Mesorhizobium japonicum (strain LMG 29417 / CECT 9101 / MAFF 303099) (Mesorhizobium loti (strain MAFF 303099)): pyrG (Q98MF0)
- Methanocaldococcus jannaschii (strain ATCC 43067 / DSM 2661 / JAL-1 / JCM 10045 / NBRC 100440) (Methanococcus jannaschii): pyrG (Q58574)
